SdaR regulon
Rhodoferax ferrireducens DSM 15236, RegPrecise 3

Biological process: Glucarate utilization; Galactarate utilization
Regulator family: GntR/Others
Regulator locus tag: Rfer_1641
Regulog: SdaR - Comamonadaceae
Regulator type: Transcription factor
Size: 2 genes in 1 operons
Method: comparative genomics reconstruction; positions are relative to the first gene's start codon

Regulated operons:
Operon sdaR-COG579
  Site: AATTTGTCATGCAGCCT at -38 (score 4.7)
  sdaR (Rfer_1641): Predicted regulator of D-glucarate/D-galactarate utilization, GntR family
  COG579 (Rfer_1640): 2-hydroxyglutarate dehydrogenase
